RFC5 (SGD:S000000291)
Organism: Saccharomyces cerevisiae S288C
Type: Gene Ontology causal activity model

Annotated activities:
- RFC5 acts in leading strand elongation [direct assay: PMID 1346062]
- RFC5 acts in sister chromatid cohesion [mutant phenotype: PMID 12665596]
Other statements:
- RFC5 (contributes to DNA clamp loader activity) [direct assay: PMID 8995429]
- RFC5 (part of Ctf18 RFC-like complex) [physical interaction: PMID 11389843]
- RFC5 (part of DNA replication factor C complex) [mutant phenotype: PMID 8559655]
- RFC5 (part of Elg1 RFC-like complex) [physical interaction: PMID 12909721]
- RFC5 (part of Rad17 RFC-like complex) [direct assay: PMID 12604797]